2-deoxy-D-ribose 1-phosphate degradation in Vibrio vulnificus (strain YJ016)

Class: Carbohydrate degradation

Sub-pathway: D-glyceraldehyde 3-phosphate and acetaldehyde from 2-deoxy-alpha-D-ribose 1-phosphate
Step 1 of 2: Phosphopentomutase, gene deoB (VV2677), UniProt Q7MI40, EC 5.4.2.7
  2-deoxy-alpha-D-ribose 1-phosphate = 2-deoxy-D-ribose 5-phosphate [RHEA:27658]
  alpha-D-ribose 1-phosphate = D-ribose 5-phosphate [RHEA:18793]
  Cofactors: Mn(2+)
  Location: Cytoplasm
  Evidence for the pathway: by sequence model
Step 2 of 2: Deoxyribose-phosphate aldolase 1, gene deoC1 (VV0527), UniProt Q7MP37, EC 4.1.2.4
  2-deoxy-D-ribose 5-phosphate = D-glyceraldehyde 3-phosphate + acetaldehyde [RHEA:12821]
  Location: Cytoplasm
  Function: Catalyzes a reversible aldol reaction between acetaldehyde and D-glyceraldehyde 3-phosphate to generate 2-deoxy-D-ribose 5-phosphate.
  Evidence for the pathway: by sequence model
Step 2 of 2: Deoxyribose-phosphate aldolase 2, gene deoC2 (VV2679), UniProt Q7MI38, EC 4.1.2.4
  2-deoxy-D-ribose 5-phosphate = D-glyceraldehyde 3-phosphate + acetaldehyde [RHEA:12821]
  Location: Cytoplasm
  Evidence for the pathway: by sequence model
